# ycgV

Organism: Escherichia coli K-12 MG1655
Source: RegulonDB 14.5
Location: 1253085-1255952, reverse strand
Promoter sequences: the transcription start is the capital letter

Genes in order:
1. ycgV (b1202): putative autotransporter adhesin YcgV

Transcription units:
- ycgV; activated by Nac; repressed by GlaR. Weak evidence.
